A glycan

Properties:
  Mass: 851.8 (Cer)
  Composition: (Gal)3 (Glc)1 (GlcNAc)1 (Cer)1

Pathways:
  Glycosphingolipid biosynthesis - lacto and neolacto series (map00601)
  Metabolic pathways (map01100)

Classification:
  Lipids > SP  Sphingolipids > SP05 Neutral glycosphingolipids > SP0505 Galbeta1-4GlcNAcbeta1-3Galbeta1-4Glc- (Neolacto series)

The glycan described above: IV4Gala-nLc4-Cer
KEGG glycan G00428
Also called: P1 antigen; (Gal)3 (Glc)1 (GlcNAc)1 (Cer)1
